ethylbenzene degradation (anaerobic)

Source: MetaCyc pathway diagram

Processes:
1. ethylbenzene + H2O + A => (S)-1-phenylethanol + A(H2)
   catalysed by: EBD (EbdC, EbdA, EbdB); EBD (EbdB, EbdC, EbdA)
2. (S)-1-phenylethanol + NAD+ <=> NADH + acetophenone + H+
   catalysed by: Ped (inhibited by R-1-phenylethanol)
3. 2 ATP + hydrogencarbonate + acetophenone + H2O => 3-oxo-3-phenylpropanoate + 2 phosphate + 2 H+ + 2 ADP
   catalysed by: acetophenone carboxylase (ApcE, ApcA, ApcC, ApcB, ApcD) (needs or is activated by Mg2+, Zn2+) (inhibited by Zn2+, carbamoyl phosphate)
4. coenzyme A + 3-oxo-3-phenylpropanoate + ATP => diphosphate + 3-oxo-3-phenylpropanoyl-CoA + AMP
   catalysed by: Bal
5. coenzyme A + 3-oxo-3-phenylpropanoyl-CoA => benzoyl-CoA + acetyl-CoA
   catalysed by: FadA; EncJ; 3-ketoacyl-CoA thiolase [peroxisome]

Identifier: PWY-481
